# stdh-2, Protein STDH-2 (Caenorhabditis elegans)

Lipid-related gene in the LIPID MAPS Proteome Database (LMP008065). Gene ID 184337. UniProt O17795.

Synonyms: CELE_F11A5.12
EC Number: 1.1.1.-;
Similarity: Belongs to the short-chain dehydrogenases/reductases (SDR) family. 17-beta-HSD 3 subfamily
Similarity: Belongs to the short-chain dehydrogenases/reductases (SDR) family. 17-beta-HSD 3 subfamily. {ECO:0000305}.
KEGG pathways: Butanoate metabolism; Fructose and mannose metabolism; Linoleic acid metabolism; Metabolic pathways
Reactome pathways: Androgen biosynthesis; Fatty acid, triacylglycerol, and ketone body metabolism; Fatty Acyl-CoA Biosynthesis; Metabolism; Metabolism of lipids and lipoproteins; Metabolism of steroid hormones and vitamin D; Synthesis of very long-chain fatty acyl-CoAs; Triglyceride Biosynthesis
GO function: oxidoreductase activity (IEA)
GO process: steroid biosynthetic process (IEA)
Domains: Glucose/ribitol dehydrogenase; NAD(P)-binding domain; Short-chain dehydrogenase/reductase SDR; Short-chain dehydrogenase/reductase, conserved site